Text mining of the figure suggests these Homo sapiens genes: SEMA3E, KAT5, METTL8, ITFG1, TIPRL, ARF6, RRAS, MTG1, PIKFYVE, SERPINA4, IQSEC1

Caption: Anti-angiogenic signaling by Sema3E-plexin D1 in endothelial cells. The activation of plexin D1 by Sema3E induces the association of the Ras GAP domain of plexin D1 with R-Ras. This inactivates integrins and enables their subsequent internalization by the plexin D1-mediated activation of Arf6, thus inhibiting endothelial cell adhesion to the extracellular matrix (ECM) by disrupting integrin-mediated adhesive structures, and causing filopodial retraction in endothelial tip cells. The pathway by which Sema3E stimulation of plexin D1 leads to Arf6 activation involves phosphatidylinositol-4-phosphate-5-kinase β activation, which generates PI(4,5)P2 locally. PI(4,5)P2 then binds to the PH domain of an Arf6 GEF, guanine nucleotide exchange protein 100, resulting in Arf6 activation. Sema3E-induced Arf6 activation induces rapid focal adhesion (FA) disassembly, integrin internalization, and endothelial cell collapse, thereby inhibiting angiogenesis.
Paper: Semaphorin signaling in angiogenesis, lymphangiogenesis and cancer. Atsuko Sakurai, et al. Cell Res. 2012 Jan;22(1):23-32. PMC3351930, F2
Pathway figure: Anti-angiogenic signaling by Sema3E-plexin D1 in endothelial cells
